Reaction: Dolichol phosphate, human liver homolog + 10 (trimannosyl),(phosphoethanolaminyl)-mannosyl-glucosaminyl-acylphosphatidylinositol (M4C) = Dolichyl phosphate D-mannose, human liver homolog + 10 (dimannosyl),(phosphoethanolaminyl)-mannosyl-glucosylaminyl-acylphosphatidylinositol (H6)
Not balanced or not checked.

The same reaction in each source database:
- BiGG: H+ + 0.1 Dolichol phosphate, human liver homolog + (trimannosyl),(phosphoethanolaminyl)-mannosyl-glucosaminyl-acylphosphatidylinositol (M4C) = 0.1 Dolichyl phosphate D-mannose, human liver homolog + (dimannosyl),(phosphoethanolaminyl)-mannosyl-glucosylaminyl-acylphosphatidylinositol (H6)

Names: H6 mannosyltransferase, endoplasmic reticulum

Source identifiers: BiGG H6MTer_L
MetaNetX MNXR143157
